# MLLT11 (MLLT11 transcription factor 7 cofactor)

Organism: Homo sapiens
Source: CollecTRI2
Regulator class: other regulator or complex
Content: signed links from curated resources and from text mining of abstracts (ExTRI2); counts in brackets are statements of an increase or a decrease

Activated targets (1):
- BAD (BCL2 associated agonist of cell death): GOA
